Reaction catalysed:
- a (2R)-2-hydroxycarboxylate + NAD(+) = a 2-oxocarboxylate + NADH + H(+)
Rhea reactions: (2R)-hydroxy-4-methylpentanoate + NAD(+) = 4-methyl-2-oxopentanoate + NADH + H(+) (RHEA:10052); a (2R)-2-hydroxycarboxylate + NAD(+) = a 2-oxocarboxylate + NADH + H(+) (RHEA:35643)
Pathways recorded on its proteins:
- Amino-acid degradation; L-leucine degradation (1)

Swiss-Prot proteins (3 in 3 organisms):
- Clostridioides difficile (Peptoclostridium difficile): ldhA (Q5U922)
- Enterococcus faecium (Streptococcus faecium): vanH (Q05709)
- Lacticaseibacillus paracasei (Lactobacillus paracasei): P17584

This is EC 1.1.1.345, D-2-hydroxyacid dehydrogenase (NAD(+)).
Other names: (R)-2-hydroxyisocaproate dehydrogenase; D-2-hydroxyisocaproate dehydrogenase
Class: Oxidoreductases (EC 1.-.-.-) > Acting on the CH-OH group of donors (EC 1.1.-.-) > With NAD(+) or NADP(+) as acceptor (EC 1.1.1.-)
Comments:
- The enzymes, characterized from bacteria (Peptoclostridium difficile, Enterococcus faecalis and from lactic acid bacteria) prefer substrates with a main chain of 5 carbons (such as 4-methyl-2-oxopentanoate) to those with a shorter chain.
- It also utilizes phenylpyruvate.
- The enzyme from the halophilic archaeon Haloferax mediterranei prefers substrates with a main chain of 3-4 carbons (pyruvate and 2-oxobutanoate). cf. EC 1.1.1.272.
